Regulon: T-box(Ser) regulon
Species: Streptococcus thermophilus CNRZ1066
Database: RegPrecise 3
Biological process: Amino acid metabolism
Effector: Ser-tRNA
Regulator family: RF00230
Regulog: T-box(Ser) - Streptococcaceae
Regulator type: RNA regulatory element
Size: 1 genes in 1 operons
Method: comparative genomics reconstruction; positions are relative to the first gene's start codon

Regulated operons:
- serS. Element: ATGTAAAGGACGGAT... at -198 (score 63.2). Genes: serS (str0329): Seryl-tRNA synthetase (EC 6.1.1.11).
